Reaction: S-Adenosyl-L-methionine + Isopropylfumarate <-> Unknown + S-Adenosyl-L-homocysteine (SABIO-RK)
MetaNetX Reaction: MNXR172899

Saccharomyces cerevisiae: trans-aconitate 3-methyltransferase (EC 2.1.1.145).
  - Isopropylfumarate + S-Adenosyl-L-methionine => Unknown + S-Adenosyl-L-homocysteine; rate law Michaelis-Menten; recombinant; pH 7, 30 °C; Km(Isopropylfumarate) 0.00167 M, concentration(unknown compound) 0.0008 mg/ml, Vmax 4e-08 mol s^-1 g^-1, Vmax/Km(Isopropylfumarate) 2.333e-05 l g^-1 s^-1, concentration(S-Adenosyl-L-methionine) 1e-05 M, concentration(Isopropylfumarate) 0 to 0.001 M
Also curated for: Saccharomyces cerevisiae EC 2.1.1.145 trans-aconitate 3-methyltransferase (PMID 15147181).